Pathway: pyridoxal 5'-phosphate biosynthesis
Organism: Thermoplasma acidophilum (strain ATCC 25905 / DSM 1728 / JCM 9062 / NBRC 15155 / AMRC-C165)

Class: Cofactor biosynthesis

Member: Pyridoxal 5'-phosphate synthase subunit PdxS, gene pdxS (Ta0522), UniProt Q9HKS5, EC 4.3.3.6
  aldehydo-D-ribose 5-phosphate + D-glyceraldehyde 3-phosphate + L-glutamine = pyridoxal 5'-phosphate + L-glutamate + phosphate + 3 H2O + H(+) [RHEA:31507]
  Evidence for the pathway: by sequence model
Member: Pyridoxal 5'-phosphate synthase subunit PdxT, gene pdxT (Ta0009), UniProt Q9HM60, EC 4.3.3.6, 3.5.1.2
  aldehydo-D-ribose 5-phosphate + D-glyceraldehyde 3-phosphate + L-glutamine = pyridoxal 5'-phosphate + L-glutamate + phosphate + 3 H2O + H(+) [RHEA:31507]
  L-glutamine + H2O = L-glutamate + NH4(+) [RHEA:15889]
  Evidence for the pathway: by sequence model
